EC 1.14.11.13: gibberellin 2beta-dioxygenase (BRENDA) (part 1 of 2)
Reaction: gibberellin 1 + 2-oxoglutarate + O2 = 2beta-hydroxygibberellin 1 + succinate + CO2
Class: Oxidoreductases > Acting on paired donors, with incorporation or reduction of molecular oxygen > With 2-oxoglutarate as one donor, and incorporation of one atom of oxygen into each donor
Synonyms: 2-oxoglutarate-dependent dioxygenase of gibberellin biosynthesis, AaGA2ox1, AaGA2ox2, AaGA2ox3, AaGA2ox4, AtGA2ox2, AtGA2ox8, C19-GA 2-oxidase, C20 GA2ox, C20-gibberellin deactivation enzyme, GA 2-ox, GA 2-oxidase, GA 2-oxidase 6, GA 2-oxidase 7, GA 2-oxidase A1, GA 2-oxidase1, GA 2-oxidase3, GA 2beta,3beta-hydroxylase, GA 2ODD, GA2ox, GA2ox1, GA2ox2, GA2ox3, GA2ox4, GA2ox5, GA2ox6, GA2ox7, gibberellin 2-oxidase, gibberellin 2-oxidase 1, gibberellin 2-oxidase 2, gibberellin 2-oxidase 3, gibberellin 2-oxidase 4, gibberellin 2-oxidase 6, gibberellin 2beta-hydroxylase, giberellin 2-oxidase 2, MdGA2ox1, PsGA2ox1, PsGA2ox2, PvGA2ox5b, PvGA2ox9a
KEGG pathways: Biosynthesis of secondary metabolites; Diterpenoid biosynthesis
MetaCyc pathways: gibberellin biosynthesis I (non C-3, non C-13 hydroxylation); gibberellin biosynthesis III (early C-13 hydroxylation); gibberellin inactivation I (2beta-hydroxylation)

Protein in Arabidopsis thaliana: two genes coding for the enzyme identified [Schomburg 2003]; studied in [Curtis 2005, Zhao 2007, Otani 2010]; GA2OX2 (Q9XFR9) (isoform AtGA2ox2) [Yamauchi 2007]; GA2OX3 (O64692), GA2OX1 (Q8LEA2), GA2OX4 (Q9C7Z1), GA2OX6 (Q9FZ21), GA2OX2 (Q9XFR9) (GA2OX3 (O64692): GA2ox3; wild-type Col-0, Ws-0, Ws-4; GA2OX1 (Q8LEA2): GA2ox1; wild-type Col-0, Ws-0, Ws-4; GA2OX4 (Q9C7Z1): GA2ox4; wild-type Col-0, Ws-0, Ws-4; GA2OX6 (Q9FZ21): GA2ox6; wild-type Col-0, Ws-0, Ws-4; GA2OX2 (Q9XFR9): GA2ox2; wild-type Col-0, Ws-0, Ws-4) [Rieu 2008]; wild-type Columbia (Col), DWARF AND DELAYED FLOWERING 1 (DDF1) overexpressing mutant, loss-of-funtion mutants ddf1-LF1 and ga20x7-2 [Magome 2008]; GA2OX8 (O49561) (gene AtGA2ox8) [Zhao 2010]; At3g47190 (F4JAD4) [Lange 2020]; GA2OX7 (Q9C6I4) [Albertos 2022]
Natural substrates and products in Arabidopsis thaliana: gibberellin 12 + 2-oxoglutarate + O2 -> gibberellin 110 + succinate + CO2 (involved in gibberellin biosynthetic pathway, catalyzes 2beta hydroxylation of C20- but not C19-gibberellins) [Schomburg 2003]; gibberellin 53 + 2-oxoglutarate + O2 -> gibberellin 97 + succinate + CO2 [Schomburg 2003]; gibberellin + 2-oxoglutarate + O2 + ? -> 2beta-hydroxygibberellin + succinate + CO2 (product: inactivation of the plant hormone gibberellin by oxidation) [Rieu 2008]; 5 different gibberellin 2-oxidases regulate plant development at various stages by prevention of seed germination in the absence of light and cold stimuli, delay of vegetative and floral phase transition, limitation of the number of flowers produced per inflorescence, suppression of elongation of the pistil prior to fertilization, limitation of main stem and side shoot elongation [Rieu 2008]; gibberellin + 2-oxoglutarate + O2 -> 2beta-hydroxygibberellin + succinate + CO2 (gibberellin 12 and 53; product: gibberellin 110, the product of gibberellin 12) [Magome 2008]; gibberellin 12 + 2-oxoglutarate + O2 -> gibberellin 110 + succinate + CO2 [Lange 2020]; gibberellin 15 + 2-oxoglutarate + O2 -> gibberellin 24 + succinate + CO2 [Lange 2020]; gibberellin 15 + 2-oxoglutarate + O2 -> gibberellin 25 + succinate + CO2 [Lange 2020]; gibberellin 24 + 2-oxoglutarate + O2 -> gibberellin 9 + succinate + CO2 [Lange 2020]; gibberellin 25 + 2-oxoglutarate + O2 -> gibberellin 46 + succinate + CO2 [Lange 2020]; gibberellin 4 + 2-oxoglutarate + O2 -> gibberellin 47 + succinate + CO2 [Lange 2020]; gibberellin 9 + 2-oxoglutarate + O2 -> gibberellin 40 + succinate + CO2 [Lange 2020]
Substrates and products in Arabidopsis thaliana: gibberellin 12 + 2-oxoglutarate + O2 -> gibberellin 110 + succinate + CO2 [Schomburg 2003]; gibberellin 20 do not serve as substrates for the enzyme [Schomburg 2003]; gibberellin 4 + 2-oxoglutarate + O2 -> gibberellin 34 + succinate + CO2 [Curtis 2005]; gibberellin 9 + 2-oxoglutarate + O2 -> gibberellin 51 + succinate + CO2 [Curtis 2005]; gibberellin 4 + 2-oxoglutarate + O2 -> gibberellin 34 + succinate + CO2 (the efficiency of deactivation of exogenous gibberellin 4 by the enzyme is dependent on light conditions) [Yamauchi 2007]; no substrate: 2,2-dimethylgibberllin4. 2,2-dimethylgibberllin4 is significantly more effective in inducing ga1-3 germination than gibberllin4 when the seeds are imbibed in the dark after an far red light pulse. The two chemicals are nearly equally effective in inducing ga1-3 germination after an red light pulse, which activates phytochrome B in this condition and down-regulates AtGA2ox2 expression [Yamauchi 2007]; gibberellin 1 + 2-oxoglutarate + O2 -> gibberellin 8 + succinate + CO2 (GA2ox6 in vitro activity) [Rieu 2008]; gibberellin 20 + 2-oxoglutarate + O2 -> gibberellin 29 + succinate + CO2 (GA2ox6 in vitro activity) [Rieu 2008]; gibberellin 3 + 2-oxoglutarate + O2 -> ? (measurement of gibberellin responsiveness of GA2ox genes in the developmental series of wild-type plants, spraying of the plants with 100 microM substrate) [Rieu 2008]; gibberellin 4 + 2-oxoglutarate + O2 -> gibberellin 34 + succinate + CO2 (GA2ox6 in vitro activity and other gibberellin 2-oxidase activities with 14C-labeled substrate (in 10% methanol) applied to the shoot apex of plants) [Rieu 2008]; gibberellin 9 + 2-oxoglutarate + O2 -> gibberellin 51 + succinate + CO2 (GA2ox6 in vitro activity and other gibberellin 2-oxidase activities with 14C-labeled substrate (in 10% methanol) applied to the shoot apex of plants) [Rieu 2008]; no products detectable of GA2ox6 (in vitro activity) with C20-gibberellin substrates gibberellin 12 and 53 and with C19-gibberellin substrate 7 [Rieu 2008]; 16,17-dihydrogibberellin 4 + 2-oxoglutarate + O2 -> 16,17-dihydrogibberellin 34 + succinate + CO2 [Otani 2010]; AtGA2ox9 performs 2alpha-hydroxylation of C19-GAs and harbors putative desaturating activity of C20-GAs [Lange 2020]
Activators (+) in Arabidopsis thaliana: 17-beta-estradiol (0.04 mM) [Curtis 2005]
Inhibitors (-) in Arabidopsis thaliana: methyl 6-chloro-3H-1,2,3-benzodithiazole-4-carboxylate 2-oxide (highly specific inhibitor of gibberellin 2-oxidase, evaluation as inhibitor of gibberellin catabolism in planta. The compound promotes both the germination and elongation of Arabidopsis seedlings) [Otani 2010]; inhibitor development block GA catabolism in plants, in vitro random screening, overview. No or poor inhibition by 2-acetamido-5-chlorobenzoic acid methylester, 5-chlorooxindole, 6-chloro-2-mercaptobenzothiazole, 7-chloro-2H-1,4-benzothiazin-3(4H)-one, methyl 5-chloroanthranilate, methyl 5-chloro-2-nitrobenzoate, methyl 3-chlorobenzoate [Otani 2010]; prohexadione (inhibits gibberellin 2-oxidase, but is not effective in promoting germination and elongation of Arabidopsis seedlings) [Otani 2010]
Function in Arabidopsis thaliana: metabolism (the enzyme is involved in the biosynthesis of gibberellin in higher plants, overview) [Otani 2010]; physiological function (hydroxylation of gibberellin at the 2-position causes the inactivation of plant hormones gibberellins) [Otani 2010]; reduced biomass accumulation and lignification occurs in the AtGA2ox8 overexpressing Brassica napus transgenic plants, which might be due to altered lignin biosynthetic gene expression [Zhao 2010]; physiological function (the enzyme (AtGA2ox10) regulates seed production) [Lange 2020]; physiological function (the enzyme (AtGA2ox9) contributes to freezing tolerance) [Lange 2020]
Expression in Arabidopsis thaliana: up-regulated (helix-loop-helix transcription factor CESTA(CES)/BRASSINOSTEROID-ENHANCED EXPRESSION(BEE) can induce the expression of the class III gibberellin 2-oxidase GA2ox7. CES directly binds to the GA2ox7 promoter and is activated by brassinosteroids) [Albertos 2022]
Source tissue in Arabidopsis thaliana: leaf [Curtis 2005]; seed [Yamauchi 2007]; seedling [Zhao 2007, Otani 2010]; flower (24 d inflorescence: expression of GA2ox1, GA2ox2 (dominant), GA2ox3, GA2ox4, GA2ox6 (second highest level)) [Rieu 2008]; leaf (24 d: expression of GA2ox1, GA2ox3, GA2ox2 and GA2ox6 dominant, no GA2ox4 expression) [Rieu 2008]; root (7 d: expression of GA2ox1, GA2ox2, GA2ox3, GA2ox4, GA2ox6 dominant) [Rieu 2008]; rosette (11 d, expression of GA2ox1, GA2ox2 (dominant), GA2ox3, GA2ox4, GA2ox6 (second highest level)) [Rieu 2008]; seed (dry seed: GA2ox1 and GA2ox4 not expressed, high levels of GA2ox2 and GA2ox3, GA2ox6 dominant, 24 h inhibited seed: low expression of GA2ox1 and GA2ox4, highest expression of GA2ox2 and GA2ox6, expression of GA2ox3) [Rieu 2008]; seedling (3 d: expression of GA2ox1, GA2ox2 (second highest level), GA2ox3, GA2ox4, and GA2ox6 (dominant)) [Rieu 2008]; shoot (7 d: expression of GA2ox1, GA2ox3 (very low expression), GA2ox4, GA2ox2 and GA2ox6 dominant) [Rieu 2008]; silique (31 d: expression of GA2ox1, GA2ox2 (dominant), GA2ox3, GA2ox4, GA2ox6 (second highest level)) [Rieu 2008]; stem (24 d: expression of GA20x1, GA2ox2 (dominant), GA2ox3, GA2ox6 (second highest level), no GA2ox4 expression) [Rieu 2008]
Variants in Arabidopsis thaliana: a loss-of-function mutation of isoform ga2ox2 causes an increase in gibberellin 4 levels and partly suppresses the germination inability during dark imbibition after inactivation of phytochrome. The efficiency of deactivation of exogenous gibberellin 4 by the enzyme is dependent on light conditions [Yamauchi 2007]; scc7-D is an allele of isoform GA2ox8 and a genetic suppressor of the long-hypocotyl phenotype of the cryptochrome1/cryptochrome2 mutation in a light-dependent manner. Cryptochromes are required for the blue light regulation of GA2ox1, GA20ox1, and GA3ox1 expression in transient induction, continuous illumination, and photoperiodic conditions [Zhao 2007]; single loss-of-function mutants do not exhibit any obvious phenotype, quintuple mutant (loss of function alleles of all five C19-gibberellin 2-oxidase genes) leads to a complete loss of C19-gibberellin 2-oxidase (C19-GA2ox) activity, with effects on other gibberellin regulated genes (reduced expression of gibberellin biosynthetic genes) and positive regulation of the C20-GA2ox gene GA20x8, like the positive regulation of 4 of the 5 C19-GA2ox genes with the exception of GA2ox3, thus, partial compensation for the activity loss of C19-GA2ox is reached by a combination of feedback and feed-forward regulation of various steps in the gibberellin biosynthesis pathway [Rieu 2008]; loss-of-funtion mutation of GA2ox7 suppresses the dwarf phenotype of DWARF AND DELAYED FLOWERING 1 (DDF1) mutants, indicating that their gibberellin deficiency is due to overexpression of GA2ox7, DDF1 activates the promoter of GA2ox7 in leaves. Under high-salinity stress (250 mM), osmotic stress (300 mM mannitol) GA2ox7 is unregulated and slightly unregulated under the stress hormone abscisic acid (100 microM), the GA2ox7 loss-of-function mutant is less growth retarded than the wild-type under high-salinity stress [Magome 2008]
Cloning in Arabidopsis thaliana: expressed in tobacco plants, expression of enzyme causes dwarf growth, expressed in Escherichia coli BL21pLysS [Schomburg 2003]; full-length coding sequence of GA2ox6 amplified by PCR, cloned into pET32a to be expressed as fusion with thioredoxin in Escherichia coli BL21(DE3) for in vitro enzyme activity measurements [Rieu 2008]; reporter plasmid: promoter region of GA2ox7 amplified from genomic DNA by PCR, fused to luciferase gene in pUC19, effector plasmid: replacing GUS gene of pBI221 with DDF1 coding region, reference plasmid with Renilla luciferase gene, introduction of the plasmids to leaves via particle bombardment, leaves incubated on 0.8% agar plates at 22°C for 24 h. transgenic plants: PCR-amplificatoin of DDF1 coding region, cloned into pENTER-TOPO, inserted into vector pGWB8, Agrobacterium (strain EHA105)-mediated transformation of wild-type and GA2ox7-2 plants [Magome 2008]; functional overexpression in Brassica napus cv. N529 using the Agrobacterium tumefaciens strain GV3101 for transfection, the recombinant expression leads to decreased biomass accumulation and lignification, quantitative real-time PCR expression analysis. The transgenic plants show growth retardation, flowering delay, and dwarf stature, phenotype, overview [Zhao 2010]
Purification in Arabidopsis thaliana: 24 h after application of 14C-labelled substrate to the shoot apex, whole shoots are harvested, rinsed with water, same genotype shoots combined and homogenized in 80% methanol water, stirring overnight at 4°C, filtration, residue re-extracted in methanol for 1 h, filtered, combined filtrates vacuum dried, weak acid fraction prepared by solvent partitioning, anion exchange, and C18 SPE (no solvent partitioning for substrate gibberellin 9), purified samples are analyzed by reverse-phase HPLC with online radiomonitoring, identification of radiolabeled products by GC-MS [Rieu 2008]
Application in Arabidopsis thaliana: agriculture (cryptochromes are required for the transient induction of GA2ox1 expression in etiolated seedlings exposed to blue light, for the sustained elevation of GA2ox1 expression in seedlings grown in continuous blue light, and for maintaining a high amplitude of the circadian rhythm of GA2ox1 expression in seedlings grown in long-day photoperiods) [Zhao 2007]
Names used in Arabidopsis thaliana: GA 2-oxidase [Curtis 2005, Zhao 2010]; GA2ox1 [Curtis 2005]; gibberellin 2-oxidase [Curtis 2005, Rieu 2008, Magome 2008, Otani 2010, Zhao 2010, Albertos 2022]; AtGA2ox2 [Yamauchi 2007]; C19-GA 2-oxidase [Rieu 2008]; GA2ox [Rieu 2008]; GA2ox1 (class I, acts as C19-GA 2-oxidase) [Rieu 2008]; GA2ox2 (class I, acts as C19-GA 2-oxidase, most highly expressed throughout development) [Rieu 2008]; GA2ox3 (class I, acts as C19-GA 2-oxidase) [Rieu 2008]; GA2ox4 (class II, acts exclusively as C19-GA 2-oxidase) [Rieu 2008]; GA2ox6 (class II, acts as C19-GA 2-oxidase, most highly expressed throughout development, is reported to have activity against GA4 and GA1, in this study no C20-GA 2-oxidase activity against GA12 and GA53 in an in vitro assay with lysates of Escherichia coli expressing GA2ox6 and 14C-labeled gibberellin substrates) [Rieu 2008]; C20-gibberellin deactivation enzyme [Magome 2008]; GA 2-oxidase 7 [Magome 2008]; GA2ox7 [Magome 2008, Albertos 2022]; AtGA2ox8 [Zhao 2010]; AtGA2ox10 [Lange 2020]; AtGA2ox9 [Lange 2020]

Protein in Pisum sativum: garden pea, cv. progress No. 9 [Smith 1986]; studied in [Griggs 1991, Sakamoto 2001]; cross between the WT cv. Torsdag (SLN) ans sln line NGB6074 [Lester 1999]; GA2OX1 (Q9SQ80) [Martin 1999]; two differnt enzymes identified, PsGAox1 and PsGAox2 [King 2004]; GA2OX2 (Q9XHM5) [Lester 2005]; GA2OX1 (Q9SQ80), GA2OX2 (Q9XHM5) (GA2OX1 (Q9SQ80): gibberellin 2-oxidase 1; wild-type Alaska, slender pea mutant (sln) deficient in PsGA2ox1; GA2OX2 (Q9XHM5): giberellin 2-oxidase 2; wild-type Alaska) [Ozga 2009]
Natural substrates and products in Pisum sativum: gibberellin 1 + 2-oxoglutarate + O2 -> gibberellin 8 + succinate + CO2 (multifunctional enzyme catalyzing 2beta hydroxylation and 2-ketone formation of the C19-gibberellin substrates giberellin 9, gibberellin 20 gibberellin 1 and gibberellin 4) [Martin 1999]; gibberellin 1 + 2-oxoglutarate + O2 -> gibberellin 8 + succinate + CO2 (inactivation of bioactive gibberellins) [King 2004]; gibberellin + 2-oxoglutarate + O2 -> 2beta-hydroxygibberellin + succinate + CO2 [Ozga 2009]; gibberellin + 2-oxoglutarate + O2 -> 2beta-hydroxygibberellin + succinate + CO2 (catabolization of biologically active gibberellin) [Ozga 2009]
Substrates and products in Pisum sativum: gibberellin 1 + 2-oxoglutarate + O2 -> 2beta-hydroxygibberellin 1 + succinate + CO2 [Smith 1986, Griggs 1991, Lester 1999, Martin 1999, Sakamoto 2001]; gibberellin 20 + 2-oxoglutarate + O2 -> gibberellin 29 + succinate + CO2 [Smith 1986, Martin 1999, Sakamoto 2001, Lester 2005]; gibberellin 4 + 2-oxoglutarate + O2 -> gibberellin 34 + succinate + CO2 [Smith 1986, Martin 1999, Sakamoto 2001]; gibberellin 9 + 2-oxoglutarate + O2 -> gibberellin 51 + succinate + CO2 [Smith 1986, Martin 1999, Sakamoto 2001]; gibberellin 1 + 2-oxoglutarate + O2 -> gibberellin 8 + succinate + CO2 (PsGAox1 and PsGAox2) [King 2004]; gibberellin 20 + 2-oxoglutarate + O2 -> gibberellin 29 + succinate + CO2 (PsGAox1but not PsGAox2) [King 2004]; gibberellin 1 + 2-oxoglutarate + O2 -> gibberellin 8 + succinate + CO2 (product: biologically inactive product) [Ozga 2009]; gibberellin 20 + 2-oxoglutarate + O2 -> gibberellin 29 + succinate + CO2 (product: inactivated product) [Ozga 2009]
Cofactors in Pisum sativum: 2-oxoglutarate (activity dependent upon) [Smith 1986]; ascorbate (activity dependend upon) [Smith 1986]; 2-oxoglutarate [Griggs 1991]; ascorbate [Griggs 1991]
Metals and ions in Pisum sativum: Fe2+ (activity dependent upon) [Smith 1986]; Fe2+ [Griggs 1991]
Activators (+) in Pisum sativum: 4-chloroindole-3-acetic acid (auxin hormone increases PsGA2ox2 mRNA levels up to 4 h after application, 8 h after application levels are down to deseeded pericarp levels, seed-presence induces increase in PsGA2ox2 transcripts that is reduced by day 5 after anthesis) [Ozga 2009]; gibberellin 3 (application to deseeded pericarps increases PsGA2ox2 levels 8 h after application) [Ozga 2009]; no effect of the auxin hormone indole-3-acetic acid during the 12 h treatment period [Ozga 2009]
Inhibitors (-) in Pisum sativum: gibberellin 1 (efficient inhibitor of gibberellin 20 2beta-hydroxylation) [Smith 1986]; Zn2+ [Smith 1986]; gibberellin 1 (strong inhibition of the conversion of gibberellin 20) [King 2004]; gibberellin 3 (strong inhibition of the conversion of gibberellin 20) [King 2004]; gibberellin 5 (strong inhibition of the conversion of gibberellin 20) [King 2004]; 4-chloroindole-3-acetic acid (auxin hormone from seeds decreases PsGA2ox1 mRNA levels 2 h after application to deseeded pericarps and remains low throughout the treatment period) [Ozga 2009]; gibberellin 3 (application to deseeded pericarps decreases PsGA2ox1 transcript abundance within 2 h but less significant as 4-chloroindole-3-acetic acid or the presence of seeds) [Ozga 2009]; indole-3-acetic acid (auxin hormone from seeds decreases PsGA2ox1 mRNA levels 2 h after application to deseeded pericarps, sharply increases after 4 h and stays elevated) [Ozga 2009]
KM in Pisum sativum: 0.000069 mM for gibberellin 1 [Smith 1986]; 0.000299 mM for gibberellin 9 [Smith 1986]; 0.00155 mM for gibberellin 20 [Smith 1986]; 0.000024 mM for gibberellin 20 (in 100 mM Tris-HCl pH 7.9 containing 4 mM ascorbate, 4 mM DTT, 4 mM 2-oxoglutarate, 0.5 mM FeSO4, 2 mg/ml bovine serum albumin and 1 mg/ml catalase) [Lester 2005]
Source tissue in Pisum sativum: cotyledon [Smith 1986, Griggs 1991]; embryo (embryonic axes) [Smith 1986]; seed (mature and immature seeds) [Smith 1986]; seed [Griggs 1991, Martin 1999, Sakamoto 2001]; seed (mature seeds) [Lester 1999]; root [Martin 1999]; seedling [Martin 1999]; pericarp (elevated PsGA2ox2 transcript levels 2 days prior to anthesis, directly after pollination decrease, removal of seeds 2-3 days after anthesis leads to inhibition of transitory increase of PsGA2ox2 observed in seed-containing pericarps, reduction of PsGA2ox2 by day 5 after anthesis, seed presence represses the expression of PsGA2ox2 during days 5-12 after anthesis) [Ozga 2009]; pericarp (high levels of PsGA2ox1 prior to anthesis, reduced increase (15fold) of PsGA2ox1 mRNA levels directly after pollination compared to unpollinated pericarp (50-fold increase), decrease of pollinated and unpollinated levels one day after anthesis and further, concomitant with high pericarp growth rates, removal of seeds 2-3 days after anthesis increases PsGA2ox1 transcript levels compared to seed-containing pericarp, seed presence represses the expression of PsGA2ox1 during days 5-12 after anthesis, unpollinated ovaries degenerate after 4 d) [Ozga 2009]; pericarp (major nutrient sink in the developing pea fruit until 8-12 days after pollination) [Ozga 2009]; seed (from day 10-12 PsGA2ox1 levels increase dramatically and remain elevated through day 20 after anthesis, high levels of PsGA2ox1 mRNA are found in testa compared with the cotyledons at day 26 after anthesis) [Ozga 2009]; seed (presence of seeds is required for normal development of fruit from pericarp, removal of seeds leads to slowing of pericarp growth and subsequent abscission, the seed is the terminal nutrient sink when the development of the pea embryo begins) [Ozga 2009]
Molecular weight in Pisum sativum: 43000 Da (major protein, SDS-PAGE) [Smith 1986]; 44000 Da (gel filtration) [Smith 1986]; 45000 Da (minor protein, SDS-PAGE) [Smith 1986]; 36800 Da (SDS-PAGE) [Lester 2005]
pH optimum in Pisum sativum: 7.4-7.8 [Smith 1986]
pH range in Pisum sativum: 6.1-7.8 [Smith 1986]
pH stability in Pisum sativum: 5.8-7.8 (activity is highest at pH 7.0-8.0 and decreases rapidly below pH 7.0, enzyme is unstable when stored below pH 7 or in absence of a thiol reagent) [Smith 1986]
Stability in Pisum sativum: enzyme is very acid-labile. EDTA has beneficial effect on enzyme stability if Mg2+ is present in storage buffer [Smith 1986]
Organic solvents in Pisum sativum: Ethanol (no significant inhibition up to a concentration of 2%) [King 2004]
Cloning in Pisum sativum: SLN gene, 2 cDNAs encoding gibberellin 2-oxidases, PsGA2ox1 isolated by screening of a Lambda-ZAP cDNA library, excised into phagemid form and expressed in Escherichia coli, PsGA2ox2 obtained as PCR product and expressed in Escherichia coli [Lester 1999]; cDNA library, SLENDER gene encodes gibberellin 2-oxidase [Martin 1999]; two cDNAs for GA 2-oxidase isolated by functional screening and reverse transcription [Sakamoto 2001]; expressed in Escherichia coli [Lester 2005]
Purification in Pisum sativum: recombinant enzyme [Martin 1999]; glutathione agarose bead affinity chromatography and gel filtration [Lester 2005]
Names used in Pisum sativum: GA 2-oxidase [Lester 1999, Martin 1999, Sakamoto 2001, Lester 2005]; 2-oxoglutarate-dependent dioxygenase [Lester 2005]; GA 2ODD [Lester 2005]; gibberellin 2-oxidase [Lester 2005, Ozga 2009]; gibberellin 2-oxidase 1 [Ozga 2009]; giberellin 2-oxidase 2 [Ozga 2009]; PsGA2ox1 [Ozga 2009]; PsGA2ox2 [Ozga 2009]

Protein in Phaseolus vulgaris: var. Canadian Wonder [Smith 1984, Griggs 1991]
Natural substrates and products in Phaseolus vulgaris: gibberellin 1 + 2-oxoglutarate + O2 -> gibberellin 8 + succinate + CO2 [Smith 1984]
Substrates and products in Phaseolus vulgaris: gibberellin 1 + 2-oxoglutarate + O2 -> 2beta-hydroxygibberellin 1 + succinate + CO2 (marked preference for 3-hydroxylated gibberellins as substrate) [Smith 1984]; gibberellin 20 + 2-oxoglutarate + O2 -> gibberellin 29 + succinate + CO2 [Smith 1984]; gibberellin 4 + 2-oxoglutarate + O2 -> gibberellin 34 + succinate + CO2 [Smith 1984]; gibberellin 9 + 2-oxoglutarate + O2 -> gibberellin 51 + succinate + CO2 [Smith 1984]; [1,2-3H2]gibberellin 1 + 2-oxoglutarate + O2 -> ? [Smith 1984]; gibberellin 1 + 2-oxoglutarate + O2 -> 2beta-hydroxygibberellin 1 + succinate + CO2 [Griggs 1991]; [1,2,3-3H3]gibberellin 20 + 2-oxoglutarate + O2 -> ? [Griggs 1991]; [1,2-3H2]gibberellin 1 + 2-oxoglutarate + O2 -> ? (isoenzyme I) [Griggs 1991]; [2,3-3H2]gibberellin 9 + 2-oxoglutarate + O2 -> ? (isoenzyme II) [Griggs 1991]
Cofactors in Phaseolus vulgaris: 2-oxoglutarate [Smith 1984, Griggs 1991]; ascorbate [Smith 1984, Griggs 1991]
Metals and ions in Phaseolus vulgaris: Fe2+ [Smith 1984, Griggs 1991]; Fe2+ (required as cofactor, stimulated by addition of exogenous Fe2+) [Smith 1984]
Activators (+) in Phaseolus vulgaris: catalase (activity is stimulated by) [Smith 1984]
Inhibitors (-) in Phaseolus vulgaris: Gibberellin methyl ester [Smith 1984]; N,N-dimethyl succinic acid hydrazide [Smith 1984]; succinic acid [Smith 1984]
KM in Phaseolus vulgaris: 0.000085 mM for [1,2-3H2]gibberellin 1 [Smith 1984]; 0.021 mM for alpha-ketoglutarate [Smith 1984]; 0.000027 mM for [2,3-3H2]gibberellin 9 (isoenzyme II) [Griggs 1991]; 0.000052 mM for [1,2-3H2]gibberellin 1 (isoenzyme II) [Griggs 1991]; 0.00006 mM for [1,2-3H2]gibberellin 4 (isoenzyme I) [Griggs 1991]; 0.000103 mM for [1,2-3H2]gibberellin 1 (isoenzyme I) [Griggs 1991]; 0.000135 mM for [1,2-3H2]gibberellin 4 (isoenzyme II) [Griggs 1991]; 0.000302 mM for [1,2,3-3H3]gibberellin 20 (isoenzyme I) [Griggs 1991]; 0.000538 mM for [2,3-3H2]gibberellin 9 (isoenzyme I) [Griggs 1991]; 0.0045 mM for [2,3-3H2]gibberellin 9 (isoenzyme II) [Griggs 1991]; 0.0118 mM for [1,2-3H2]gibberellin 1 (isoenzyme I) [Griggs 1991]; 0.01244 mM for [1,2,3-3H3]gibberellin 20 (isoenzyme II) [Griggs 1991]
Specific activity in Phaseolus vulgaris: 0.000000000191mol per h [Smith 1984]
Source tissue in Phaseolus vulgaris: cotyledon [Smith 1984, Griggs 1991]; seed [Smith 1984]; seed (mature seeds) [Griggs 1991]
Molecular weight in Phaseolus vulgaris: 35000 Da (SDS-PAGE) [Smith 1984]; 36000 Da (gel filtration) [Smith 1984]; 26000 Da (isoenzyme I, size exclusion column, SDS-PAGE) [Griggs 1991]; 36000 Da [Griggs 1991]; 42000 Da (isoenzyme II, gel filtration, SDS-PAGE) [Griggs 1991]
pH optimum in Phaseolus vulgaris: 5.8 [Griggs 1991]; 6-7 (similar optimum for both isoenzymes) [Griggs 1991]
Stability in Phaseolus vulgaris: dialysis of the extracted soluble protein results in complete loss of activity [Smith 1984]
Storage in Phaseolus vulgaris: -20°C, enzyme activity lost upon storage, regained by addition of catalase to the reaction mixture [Smith 1984]
Purification in Phaseolus vulgaris: two gibberellin 2beta-hydroxylases partially purified [Griggs 1991]

Protein in Oryza sativa: GA20OX1 (P93771) (tall rice, L. cv. Nipponbare) [Sakamoto 2001]; rice cultivar Tainung 67 [Lo 2008]; gene OsGA2ox6 [Huang 2010]; A0A2H5BXP6, A0A2H5BXP8 [Liu 2018]; L. cv Tainung 67 [Lo 2017]
Natural substrates and products in Oryza sativa: gibberellin + 2-oxoglutarate + O2 -> 2beta-hydroxygibberellin + succinate + CO2 (catabolization of biologically active gibberellin) [Lo 2008]
Substrates and products in Oryza sativa: gibberellin 1 + 2-oxoglutarate + O2 -> 2beta-hydroxygibberellin 1 + succinate + CO2 [Sakamoto 2001]; gibberellin 20 + 2-oxoglutarate + O2 -> gibberellin 29 + succinate + CO2 [Sakamoto 2001, Liu 2018]; gibberellin 4 + 2-oxoglutarate + O2 -> gibberellin 34 + succinate + CO2 [Sakamoto 2001]; gibberellin 44 + 2-oxoglutarate + O2 -> gibberellin 98 + succinate + CO2 [Sakamoto 2001]; gibberellin 9 + 2-oxoglutarate + O2 -> gibberellin 51 + succinate + CO2 [Sakamoto 2001, Liu 2018]; gibberellin 12 + 2-oxoglutarate + O2 -> gibberellin 110 + succinate + CO2 (GA2ox5 and GA2ox6) [Lo 2008]; gibberellin 53 + 2-oxoglutarate + O2 -> gibberellin 97 + succinate + CO2 (GA2ox5 and GA2ox6) [Lo 2008]; gibberellin 1 + 2-oxoglutarate + O2 -> gibberellin 8 + succinate + CO2 [Liu 2018]
Function in Oryza sativa: metabolism (gibberellin 2-oxidase plays a key role in the GA catabolic pathway through 2beta-hydroxylation) [Huang 2010]; physiological function (gibberellin 2-oxidase plays a key role in the GA catabolic pathway through 2beta-hydroxylation, activation of gibberellin 2-oxidase 6 decreases active gibberellin levels and creates a dominant semi-dwarf phenotype in rice, overview. GA biosynthesis inhibitor, paclobutrazol, positively regulates the OsGA2ox6 gene. The H032 mutant retains normal flowering and seed production, H032 mutant phenotype, overview) [Huang 2010]; physiological function (the enzyme is primarily expressed in rice culm basal internodes, regulating the basal internode length) [Liu 2018]; physiological function (key enzyme that inactivates endogenous gibberellins and their precursors. The enzyme GA2ox6 regulates plant architecture) [Lo 2017]
Expression in Oryza sativa: up-regulated (GA biosynthesis inhibitor, paclobutrazol, positively regulates the OsGA2ox6 gene) [Huang 2010]
Localisation in Oryza sativa: cytoplasm [Huang 2010]; nucleus [Huang 2010]
Source tissue in Oryza sativa: seed [Sakamoto 2001]; seedling [Huang 2010]; internode (the enzyme is primarily expressed in rice culm basal internodes) [Liu 2018]; stem (the enzyme is primarily expressed in rice culm basal internodes) [Liu 2018]
Variants in Oryza sativa: mutants overexpressing GA2ox9ACT, GA2ox5delta335-341ACT, and GA2ox6, motif III of the conserved motifs characteristic for C20 GA2oxs is necessary for C20 GA2ox activity, motif III is present in rice GA2ox5, GA2ox6, and GAsox9 [Lo 2008]; isolation of a CaMV 35S-enhancer activation tagged mutant, H032, showing an increased level of OsGA2ox6 mRNA compared to the wild-type plants. RNAi and ectopic expression analysis of OsGA2ox6 show that the dwarf trait and the decreased levels of bioactive GAs in the H032 mutant are a result of the upregulation of the OsGA2ox6 gene. The H032 mutant retains normal flowering and seed production [Huang 2010]; A141E (mutation enhances grain yield, mutation enhances disease resistance) [Lo 2017]; E140A (mutation enhances grain yield, mutation enhances disease resistance) [Lo 2017]; G434A (mutation enhances disease resistance) [Lo 2017]
Cloning in Oryza sativa: cDNA isolation of OsGA2ox1, heterologously expressed in Escherichia coli, ectopic expression in transgenic rice [Sakamoto 2001]; PCR-amplifiction of cDNA, inserted via pGEM-T Easy cloning vector and pAHC18 into pCAMBIA1301 and transferred into Agrobacterium tumefaciens (strain EHA105) and used to transform rice and tobacco (Nicotiana tabacum), or for activity assays subcloned into pGEX-5X expression vector to transform Escherichia coli BL21(DE3) [Lo 2008]; gene OsGA2ox6, DNA and amino acid sequence determination and analysis, sequence comparison, semi-quantitative real-time RT-PCR analysis [Huang 2010]; expression in Escherichia coli [Liu 2018]
Purification in Oryza sativa: Escherichia coli with recombinant enzyme are centrifuged, resuspended in a BugBuster Protein Extraction Reagent, centrifuged, supernatants eluted through a GST-Bind resin with 50 mM Tris buffer, pH 8.0, containing 10 mM reduced glutathione, storage at -80°C [Lo 2008]
Application in Oryza sativa: agriculture (breeding plants with reduced height, increased root biomass, normal flowering and seed production by overexpression of C20 gibberellin 2-oxidases: first overexpression of GA2ox9ACT mutant generates semidwarf rice with only slightly reduced grain weight and fertility, increased tiller number (by 22%) compared to wild-type, second overexpression of C20 GA2oxs with defective motif III, such as GA2ox5delta335-341ACT mutant, generates a semidwarf rice variety with reduced grain weight (by 16%) and fertility (by 12%) and twofold increased tiller number, third overexpression of a selected C20 GA2ox gene, such as GA2ox6 with less effect on plant growth under the control of a weak promoter could be beneficial without sacrificing seed production) [Lo 2008]; agriculture (applications of the SBI(SV14) allele in rice breeding are an efficient strategy to develop elite rice varieties with improved lodging resistance and increased yield) [Liu 2018]
Names used in Oryza sativa: GA 2-oxidase [Sakamoto 2001, Huang 2010, Lo 2017]; C20 GA2ox [Lo 2008]; GA2ox5 [Lo 2008]; GA2ox6 [Lo 2008, Lo 2017]; gibberellin 2-oxidase (4 partially characterized gibberellin 2-oxidases (GA2ox) (GA2ox1 to GA2ox4), 2 uncharacterized GA2oxs (GA2ox5 and GA2ox6), 4 other (GA2oxs GA2ox7 to GA2ox9, GA2ox10 is probably a pseudogene)) [Lo 2008]; gibberellin 2-oxidase 6 [Huang 2010]; SBI(SV14) [Liu 2018]; SBI(Zhu1S) [Liu 2018]

References:
[Smith 1984] Smith, V.A.; MacMillan, J. Purification and partial characterization of a gibberellin 2beta-hydroxylase from Phaseolus vulgaris (1984), J. Plant Growth Regul., 2, 251-264.
[Smith 1986] Smith, V.A.; MacMillan, J. The partial purification and characterisation of gibberellin 2beta-hydroxylases from seeds of Pisum sativum (1986), Planta, 167, 9-18.
[Griggs 1991] Griggs, D.L.; Hedden, P.; Lazarus, C.M. Partial purification of two gibberellin 2beta-hydroxylases from cotyledons of Phaseolus vulgaris (1991), Phytochemistry, 30, 2507-2512.
[Lester 1999] Lester, D.R.; Ross, J.J.; Smith, J.J.; Elliott, R.C.; Reid, J.B. Gibberellin 2-oxidation and the SLN gene of Pisum sativum (1999), Plant J., 19, 65-73.
[Martin 1999] Martin, D.N.; Proebsting, W.M.; Hedden, P. The SLENDER gene of pea encodes a gibberellin 2-oxidase (1999), Plant Physiol., 121, 775-781.
[Sakamoto 2001] Sakamoto, T.; Kobayashi, M.; Itoh, H.; Tagiri, A.; Kayano, T.; Tanaka, H.; Iwahori, S.; Matsuoka, M. Expression of a gibberellin 2-oxidase gene around the shoot apex is related to phase transition in rice (2001), Plant Physiol., 125, 1508-1516.
[King 2004] King, R.W.; Junttila, O.; Mander, L.N.; Beck, E.J. Gibberellin structure and function: Biological activity and competitive inhibition of gibberellin 2- and 3-oxidases (2004), Physiol. Plant., 120, 287-297.
[Schomburg 2003] Schomburg, F.M.; Bizzell, C.M.; Lee, D.J.; Zeevaart, J.A.; Amasino, R.M. Overexpression of a novel class of gibberellin 2-oxidases decreases gibberellin levels and creates dwarf plants (2003), Plant Cell, 15, 151-163.
[Lester 2005] Lester, D.R.; Phillips, A.; Hedden, P.; Andersson, I. Purification and kinetic studies of recombinant gibberellin dioxygenases (2005), BMC Plant Biol., 5, 19.
[Curtis 2005] Curtis, I.S.; Hanada, A.; Yamaguchi, S.; Kamiya, Y. Modification of plant architecture through the expression of GA 2-oxidase under the control of an estrogen inducible promoter in Arabidopsis thaliana L (2005), Planta, 222, 957-967.
[Yamauchi 2007] Yamauchi, Y.; Takeda-Kamiya, N.; Hanada, A.; Ogawa, M.; Kuwahara, A.; Seo, M.; Kamiya, Y.; Yamaguchi, S. Contribution of gibberellin deactivation by AtGA2ox2 to the suppression of germination of dark-imbibed Arabidopsis thaliana seeds (2007), Plant Cell Physiol., 48, 555-561.
[Zhao 2007] Zhao, X.; Yu, X.; Foo, E.; Symons, G.M.; Lopez, J.; Bendehakkalu, K.T.; Xiang, J.; Weller, J.L.; Liu, X.; Reid, J.B.; Lin, C. A study of gibberellin homeostasis and cryptochrome-mediated blue light inhibition of hypocotyl elongation (2007), Plant Physiol., 145, 106-118.
[Rieu 2008] Rieu, I.; Eriksson, S.; Powers, S.; Gong, F.; Griffiths, J.; Woolley, L.; Benlloch, R.; Nilsson, O.; Thomas, S.; Hedden, P.; Phillips, A. Genetic analysis reveals that C19-GA 2-oxidation is a major gibberellin inactivation pathway in Arabidopsis (2008), Plant Cell, 20, 2420-2436.
[Lo 2008] Lo, S.F.; Yang, S.Y.; Chen, K.T.; Hsing, Y.I.; Zeevaart, J.A.; Chen, L.J.; Yu, S.M. A novel class of gibberellin 2-oxidases control semidwarfism, tillering, and root development in rice (2008), Plant Cell, 20, 2603-2618.
[Magome 2008] Magome, H.; Yamaguchi, S.; Hanada, A.; Kamiya, Y.; Oda, K. The DDF1 transcriptional activator upregulates expression of a gibberellin-deactivating gene, GA2ox7, under high-salinity stress in Arabidopsis (2008), Plant J., 56, 613-626.
[Ozga 2009] Ozga, J.A.; Reinecke, D.M.; Ayele, B.T.; Ngo, P.; Nadeau, C.; Wickramarathna, A.D. Developmental and hormonal regulation of gibberellin biosynthesis and catabolism in pea fruit (2009), Plant Physiol., 150, 448-462.
[Otani 2010] Otani, M.; Yoon, J.M.; Park, S.H.; Asami, T.; Nakajima, M. Screening and characterization of an inhibitory chemical specific to Arabidopsis gibberellin 2-oxidases (2010), Bioorg. Med. Chem. Lett., 20, 4259-4262.
[Huang 2010] Huang, J.; Tang, D.; Shen, Y.; Qin, B.; Hong, L.; You, A.; Li, M.; Wang, X.; Yu, H.; Gu, M.; Cheng, Z. Activation of gibberellin 2-oxidase 6 decreases active gibberellin levels and creates a dominant semi-dwarf phenotype in rice (Oryza sativa L.) (2010), J. Genet. Genomics, 37, 23-36.
[Zhao 2010] Zhao, X.Y.; Zhu, D.F.; Zhou, B.; Peng, W.S.; Lin, J.Z.; Huang, X.Q.; He, R.Q.; Zhuo, Y.H.; Peng, D.; Tang, D.Y.; Li, M.F.; Liu, X.M. Over-expression of the AtGA2ox8 gene decreases the biomass accumulation and lignification in rapeseed (Brassica napus L.) (2010), J. Zhejiang Univ. Sci. B., 11, 471-481.
[Liu 2018] Liu, C.; Zheng, S.; Gui, J.; Fu, C.; Yu, H.; Song, D.; Shen, J.; Qin, P.; Liu, X.; Han, B.; Yang, Y.; Li, L. Shortened basal internodes encodes a gibberellin 2-oxidase and contributes to lodging resistance in rice (2018), Mol. Plant, 11, 288-299 .
[Lo 2017] Lo, S.F.; Ho, T.D.; Liu, Y.L.; Jiang, M.J.; Hsieh, K.T.; Chen, K.T.; Yu, L.C.; Lee, M.H.; Chen, C.Y.; Huang, T.P.; Kojima, M.; Sakakibara, H.; Chen, L.J.; Yu, S.M. Ectopic expression of specific GA2 oxidase mutants promotes yield and stress tolerance in rice (2017), Plant Biotechnol. J., 15, 850-864 .
[Lange 2020] Lange, T.; Kraemer, C.; Pimenta Lange, M.J. The class III gibberellin 2-oxidases AtGA2ox9 and AtGA2ox10 contribute to cold stress tolerance and fertility (2020), Plant Physiol., 184, 478-486 .
[Albertos 2022] Albertos, P.; Wlk, T.; Griffiths, J.; Pimenta Lange, M.J.; Unterholzner, S.J.; Rozhon, W.; Lange, T.; Jones, A.M.; Poppenberger, B. Brassinosteroid-regulated bHLH transcription factor CESTA induces the gibberellin 2-oxidase GA2ox7 (2022), Plant Physiol., 188, 2012-2025 .